EC 1.14.11.65: [histone H3]-dimethyl-L-lysine9 demethylase (BRENDA) (part 2 of 5)
Reaction: a [histone H3]-N6,N6-dimethyl-L-lysine9 + 2 2-oxoglutarate + 2 O2 = a [histone H3]-L-lysine9 + 2 succinate + 2 formaldehyde + 2 CO2

Amano, Y.; Kikuchi, M.; Sato, S.; Yokoyama, S.; Umehara, T.; Umezawa, N.; Higuchi, T. Development and crystallographic evaluation of histone H3 peptide with N-terminal serine substitution as a potent inhibitor of lysine-specific demethylase 1 (2017), Bioorg. Med. Chem., 25, 2617-2624 .
Organisms: Homo sapiens
Protein: KDM1A (O60341)
Natural substrates and products: [histone H3]-N6,N6-dimethyl-L-lysine 9 + 2-oxoglutarate + O2 -> [histone H3]-N6-methyl-L-lysine 9 + succinate + formaldehyde + CO2; [histone H3]-N6-methyl-L-lysine 9 + 2-oxoglutarate + O2 -> [histone H3]-L-lysine 9 + succinate + formaldehyde + CO2
Substrates and products: the bifunctional enzyme catalyzes the demethylation of H3K9me2/me1 and H3K9me3/me2 (EC 1.14.11.66); [histone H4]-N6-methyl-L-lysine 20 + 2-oxoglutarate + O2 -> [histone H4]-L-lysine 20 + succinate + formaldehyde + CO2
Cofactors: FAD (required for catalysis)
Inhibitors (-): (2-hydroxyacetyl)-L-alanyl-L-arginyl-L-threonyl-L-methionyl-L-glutaminyl-L-threonyl-L-alanyl-L-arginyl-L-lysyl-L-seryl-L-threonylglycylglycyl-L-lysyl-L-alanyl-L-prolyl-L-arginyl-L-lysyl-L-glutaminyl-L-leucine; (2-hydroxyacetyl)-L-arginyl-L-threonyl-L-methionyl-L-glutaminyl-L-threonyl-L-alanyl-L-arginyl-L-lysyl-L-seryl-L-threonylglycylglycyl-L-lysyl-L-alanyl-L-prolyl-L-arginyl-L-lysyl-L-glutaminyl-L-leucine; L-alanyl-L-arginyl-L-threonyl-L-methionyl-L-glutaminyl-L-threonyl-L-alanyl-L-arginyl-L-lysyl-L-seryl-L-threonylglycylglycyl-L-lysyl-L-alanyl-L-prolyl-L-arginyl-L-lysyl-L-glutaminyl-L-leucine; L-arginyl-L-threonyl-L-methionyl-L-glutaminyl-L-threonyl-L-alanyl-L-arginyl-L-lysyl-L-seryl-L-threonylglycylglycyl-L-lysyl-L-alanyl-L-prolyl-L-arginyl-L-lysyl-L-glutaminyl-L-leucine; L-homoseryseryl-L-arginyl-L-threonyl-L-methionyl-L-glutaminyl-L-threonyl-L-alanyl-L-arginyl-L-lysyl-L-seryl-L-threonylglycylglycyl-L-lysyl-L-alanyl-L-prolyl-L-arginyl-L-lysyl-L-glutaminyl-L-leucyl-(N6-(L-homoseryl))-L-lysine (enzyme binding structure, overview); L-seryl-L-arginyl-L-threonyl-L-methionyl-L-glutaminyl-L-threonyl-L-alanyl-L-arginyl-L-lysyl-L-seryl-L-threonylglycylglycyl-L-lysyl-L-alanyl-L-prolyl-L-arginyl-L-lysyl-L-glutaminyl-L-leucine (enzyme binding structure, overview); structural analysis of homoserine-substituted inhibitor peptide-bound LSD1-CoREST complex, overview; N-(hydroxyacetyl)-L-alanyl-L-arginyl-L-threonyl-L-methionyl-L-glutaminyl-L-threonyl-L-alanyl-L-arginyl-L-lysyl-L-seryl-L-threonylglycylglycyl-L-lysyl-L-alanyl-L-prolyl-L-arginyl-N6-(hydroxyacetyl)-L-lysyl-L-glutaminyl-L-leucine; N-(hydroxyacetyl)-L-alanyl-L-arginyl-L-threonyl-L-methionyl-L-glutaminyl-L-threonyl-L-alanyl-L-arginyl-L-lysyl-L-seryl-L-threonylglycylglycyl-N6-(hydroxyacetyl)-L-lysyl-L-alanyl-L-prolyl-L-arginyl-L-lysyl-L-glutaminyl-L-leucine; N2-L-alanyl-L-arginyl-L-threonyl-L-methionyl-L-glutaminyl-L-threonyl-L-alanyl-L-arginyl-L-lysyl-L-seryl-L-threonylglycylglycyl-L-lysyl-L-alanyl-L-prolyl-L-arginyl-N6-(2-hydroxyacetyl)-L-lysyl-L-glutaminyl-L-leucine; N2-L-alanyl-L-arginyl-L-threonyl-L-methionyl-L-glutaminyl-L-threonyl-L-alanyl-L-arginyl-L-lysyl-L-seryl-L-threonylglycylglycyl-N6-(2-hydroxyacetyl)-L-lysyl-L-alanyl-L-prolyl-L-arginyl-L-lysyl-L-glutaminyl-L-leucine; N2-L-seryl-L-arginyl-L-threonyl-L-methionyl-L-glutaminyl-L-threonyl-L-alanyl-L-arginyl-L-lysyl-L-seryl-L-threonylglycylglycyl-L-lysyl-L-alanyl-L-prolyl-L-arginyl-(N6-(L-seryl))-L-lysyl-L-glutaminyl-L-leucine; N2-L-seryl-L-arginyl-L-threonyl-L-methionyl-L-glutaminyl-L-threonyl-L-alanyl-L-arginyl-L-lysyl-L-seryl-L-threonylglycylglycyl-L-lysyl-L-alanyl-L-prolyl-L-arginyl-L-lysyl-L-glutaminyl-L-leucyl-(N6-(L-seryl))-L-lysine-amide (enzyme binding structure, overview); N2-L-seryl-L-arginyl-L-threonyl-L-methionyl-L-glutaminyl-L-threonyl-L-alanyl-L-arginyl-L-lysyl-L-seryl-L-threonylglycylglycyl-L-lysyl-L-alanyl-L-prolyl-L-arginyl-L-lysyl-L-glutaminyl-L-leucyl-L-alanyl-L-threonyl-(N6-(L-seryl))-L-lysine-amide; peptide H3K4M (the modified H3 peptide with substitution of Lys4 to Met [H3K4M] is known to be a potent competitive inhibitor of LSD1)
Ki: 0.00003 mM for L-seryl-L-arginyl-L-threonyl-L-methionyl-L-glutaminyl-L-threonyl-L-alanyl-L-arginyl-L-lysyl-L-seryl-L-threonylglycylglycyl-L-lysyl-L-alanyl-L-prolyl-L-arginyl-L-lysyl-L-glutaminyl-L-leucine (pH 7.5, 25°C); 0.00006 mM for N2-L-seryl-L-arginyl-L-threonyl-L-methionyl-L-glutaminyl-L-threonyl-L-alanyl-L-arginyl-L-lysyl-L-seryl-L-threonylglycylglycyl-L-lysyl-L-alanyl-L-prolyl-L-arginyl-L-lysyl-L-glutaminyl-L-leucyl-(N6-(L-seryl))-L-lysine-amide (pH 7.5, 25°C); 0.000098 mM for L-alanyl-L-arginyl-L-threonyl-L-methionyl-L-glutaminyl-L-threonyl-L-alanyl-L-arginyl-L-lysyl-L-seryl-L-threonylglycylglycyl-L-lysyl-L-alanyl-L-prolyl-L-arginyl-L-lysyl-L-glutaminyl-L-leucine (pH 7.5, 25°C); 0.00029 mM for N2-L-seryl-L-arginyl-L-threonyl-L-methionyl-L-glutaminyl-L-threonyl-L-alanyl-L-arginyl-L-lysyl-L-seryl-L-threonylglycylglycyl-L-lysyl-L-alanyl-L-prolyl-L-arginyl-L-lysyl-L-glutaminyl-L-leucyl-L-alanyl-L-threonyl-(N6-(L-seryl))-L-lysine-amide (pH 7.5, 25°C); 0.00038 mM for N2-L-seryl-L-arginyl-L-threonyl-L-methionyl-L-glutaminyl-L-threonyl-L-alanyl-L-arginyl-L-lysyl-L-seryl-L-threonylglycylglycyl-L-lysyl-L-alanyl-L-prolyl-L-arginyl-(N6-(L-seryl))-L-lysyl-L-glutaminyl-L-leucine (pH 7.5, 25°C); 0.0014 mM for N2-L-alanyl-L-arginyl-L-threonyl-L-methionyl-L-glutaminyl-L-threonyl-L-alanyl-L-arginyl-L-lysyl-L-seryl-L-threonylglycylglycyl-L-lysyl-L-alanyl-L-prolyl-L-arginyl-N6-(2-hydroxyacetyl)-L-lysyl-L-glutaminyl-L-leucine (pH 7.5, 25°C); 0.0063 mM for L-homoseryseryl-L-arginyl-L-threonyl-L-methionyl-L-glutaminyl-L-threonyl-L-alanyl-L-arginyl-L-lysyl-L-seryl-L-threonylglycylglycyl-L-lysyl-L-alanyl-L-prolyl-L-arginyl-L-lysyl-L-glutaminyl-L-leucyl-(N6-(L-homoseryl))-L-lysine (pH 7.5, 25°C); 0.0098 mM for N2-L-alanyl-L-arginyl-L-threonyl-L-methionyl-L-glutaminyl-L-threonyl-L-alanyl-L-arginyl-L-lysyl-L-seryl-L-threonylglycylglycyl-N6-(2-hydroxyacetyl)-L-lysyl-L-alanyl-L-prolyl-L-arginyl-L-lysyl-L-glutaminyl-L-leucine (pH 7.5, 25°C); 0.17 mM for (2-hydroxyacetyl)-L-arginyl-L-threonyl-L-methionyl-L-glutaminyl-L-threonyl-L-alanyl-L-arginyl-L-lysyl-L-seryl-L-threonylglycylglycyl-L-lysyl-L-alanyl-L-prolyl-L-arginyl-L-lysyl-L-glutaminyl-L-leucine (pH 7.5, 25°C); 0.5 mM for N-(hydroxyacetyl)-L-alanyl-L-arginyl-L-threonyl-L-methionyl-L-glutaminyl-L-threonyl-L-alanyl-L-arginyl-L-lysyl-L-seryl-L-threonylglycylglycyl-N6-(hydroxyacetyl)-L-lysyl-L-alanyl-L-prolyl-L-arginyl-L-lysyl-L-glutaminyl-L-leucine (pH 7.5, 25°C); 0.5 mM for N-(hydroxyacetyl)-L-alanyl-L-arginyl-L-threonyl-L-methionyl-L-glutaminyl-L-threonyl-L-alanyl-L-arginyl-L-lysyl-L-seryl-L-threonylglycylglycyl-L-lysyl-L-alanyl-L-prolyl-L-arginyl-N6-(hydroxyacetyl)-L-lysyl-L-glutaminyl-L-leucine (pH 7.5, 25°C); 0.5 mM for (2-hydroxyacetyl)-L-alanyl-L-arginyl-L-threonyl-L-methionyl-L-glutaminyl-L-threonyl-L-alanyl-L-arginyl-L-lysyl-L-seryl-L-threonylglycylglycyl-L-lysyl-L-alanyl-L-prolyl-L-arginyl-L-lysyl-L-glutaminyl-L-leucine (pH 7.5, 25°C); 0.5 mM for L-arginyl-L-threonyl-L-methionyl-L-glutaminyl-L-threonyl-L-alanyl-L-arginyl-L-lysyl-L-seryl-L-threonylglycylglycyl-L-lysyl-L-alanyl-L-prolyl-L-arginyl-L-lysyl-L-glutaminyl-L-leucine (pH 7.5, 25°C)
pH optimum: 7.5 (assay at)
Temperature optimum: 25 °C (assay at)
Crystal structure: purified recombinant truncated enzyme LSD1 comprising residues 172-833 in complex with recombinant human CoREST residues 308-440, and peptide inhibitors L-seryl-L-arginyl-L-threonyl-L-methionyl-L-glutaminyl-L-threonyl-L-alanyl-L-arginyl-L-lysyl-L-seryl-L-threonylglycylglycyl-L-lysyl-L-alanyl-L-prolyl-L-arginyl-L-lysyl-L-glutaminyl-L-leucine, N2-L-seryl-L-arginyl-L-threonyl-L-methionyl-L-glutaminyl-L-threonyl-L-alanyl-L-arginyl-L-lysyl-L-seryl-L-threonylglycylglycyl-L-lysyl-L-alanyl-L-prolyl-L-arginyl-L-lysyl-L-glutaminyl-L-leucyl-(N6-(L-seryl))-L-lysine-amide, and L-homoseryseryl-L-arginyl-L-threonyl-L-methionyl-L-glutaminyl-L-threonyl-L-alanyl-L-arginyl-L-lysyl-L-seryl-L-threonylglycylglycyl-L-lysyl-L-alanyl-L-prolyl-L-arginyl-L-lysyl-L-glutaminyl-L-leucyl-(N6-(L-homoseryl))-L-lysine, by hanging drop vapor diffusion method, mixing of 0.001 ml of 9 mg/ml protein solution with 0.001 ml of reservoir solution containing 100 mM N-(carbamoylmethyl)iminodiacetic acid, pH 5.5, and 1.18-1.28M potassium sodium tartrate tetrahydrate, 20°C, crystals are soaked in a solution containing 100 mM N-(carbamoylmethyl) iminodiacetic acid buffer, pH 5.5, with 1.14 M potassium sodium tartrate tetrahydrate, 10% glycerol, and 2 mM LSD1 inhibitor peptide for 2 h, X-ray diffraction structure determination and analysis at 2.53-2.69 A resolution
Names used: KDM1A; LSD1

Pedanou, V.E.; Gobeil, S.; Tabaries, S.; Simone, T.M.; Zhu, L.J.; Siegel, P.M.; Green, M.R. The histone H3K9 demethylase KDM3A promotes anoikis by transcriptionally activating pro-apoptotic genes BNIP3 and BNIP3L (2016), eLife, 5, e16844 .
Organisms: Homo sapiens
Protein: KDM3A (Q9Y4C1)
Natural substrates and products: histone H3 N6,N6-dimethyl-L-lysine9 + 2-oxoglutarate + O2 -> histone H3 N6-methyl-L-lysine9 + succinate + formaldehyde + CO2; histone H3 N6-methyl-L-lysine9 + 2-oxoglutarate + O2 -> histone H3 L-lysine9 + succinate + formaldehyde + CO2; KDM3A is a histone demethylase that specifically demethylates mono-methylated (me1) and di-methylated (me2) histone H3 lysine 9 (H3K9); [histone H3]-N6,N6-dimethyl-L-lysine9 + 2 2-oxoglutarate + 2 O2 -> [histone H3]-L-lysine9 + 2 succinate + 2 formaldehyde + 2 CO2 (overall reaction); [histone H3]-N6,N6-dimethyl-L-lysine9 + 2-oxoglutarate + O2 -> [histone H3]-N6-methyl-L-lysine9 + succinate + formaldehyde + CO2; [histone H3]-N6-methyl-L-lysine9 + 2-oxoglutarate + O2 -> [histone H3]-L-lysine9 + succinate + formaldehyde + CO2
Function: malfunction (RNAi-mediated knockdown of KDM3A substantially reduces apoptosis following detachment and, conversely, ectopic expression of KDM3A induces cell death in attached cells. Knockdown of Kdm3a enhances metastatic potential in a mouse model of breast cancer metastasis. Defective KDM3A expression in human breast cancer cell lines and tumors. Kdm3a knockdown significantly increases the number of cells that survived in the mouse lung relative to the control NS shRNA); malfunction (switching off the enzyme in cancer cells increases their ability to move around the body); in attached breast epithelial cells, KDM3A expression is maintained at low levels by integrin signaling. Following detachment, integrin signaling is decreased resulting in increased KDM3A expression; physiological function (epithelial cells that lose attachment to the extracellular matrix (ECM), or attach to an inappropriate ECM, undergo a specialized form of apoptosis called anoikis. Anoikis has an important role in preventing oncogenesis, particularly metastasis, by eliminating cells that lack proper ECM cues. Histone H3K9 demethylase KDM3A promotes anoikis by transcriptionally activating pro-apoptotic genes BNIP3 and BNIP3L. KDM3A demethylates H3K9me1/2 to stimulate expression of one or more pro-apoptotic genes. KDM3A promotes anoikis through transcriptional activation of BNIP3 and BNIP3L, which encode pro-apoptotic proteins. Identification of KDM3A as an anoikis effector in breast cancer epithelial cells, overview); physiological function (in attached breast epithelial cells, KDM3A expression is maintained at low levels by integrin signaling. Following detachment, integrin signaling is decreased resulting in increased KDM3A expression. Knockdown of KDM3A substantially reduces apoptosis following detachment and, ectopic expression of KDM3A induces cell death in attached cells. KDM3A promotes anoikis through transcriptional activation of BNIP3 and BNIP3L, which encode pro-apoptotic proteins); physiological function (the enzyme prevents metastasis)
Expression: down-regulated (in attached breast epithelial cells, KDM3A expression is maintained at low levels by integrin signaling. Following detachment, integrin signaling is decreased resulting in increased KDM3A expression. Expression of either EGFR or MEK2DD decreases the levels of KDM3A in detached MCF10A cells); up-regulated (in attached breast epithelial cells, KDM3A expression is maintained at low levels by integrin signaling. Following detachment, integrin signaling is decreased resulting in increased KDM3A expression. KDM3A protein levels are increased in attached MCF-10A cells treated with the EGFR inhibitor gefitinib. Detachment and loss of integrin and growth factor receptor signaling induces KDM3A expression)
Localisation: extracellular matrix; nucleus
Source tissue: breast carcinoma cell; breast epithelial cell; BT-549 cell; epithelial cell; MCF-10A cell; MCF-7 cell; MDA-MB-231 cell; SUM-149 cell; SUM-149PT cell; T-47D cell
Variants: H1120G/D1122N (a catalytically-inactive KDM3A mutant); RNAi-mediated knockdown of KDM3A, Kdm3a knockdown 4T07 cells
Cloning: expressed in Mus musculus; gene KDM3A, quantitative RT-PCR enzyme expression analysis, recombinant expression of wild-type KDM3A or catalytically inactive KDM3A mutant [KDM3A(H1120G/D1122N)] in MCF-10A cells
Application: medicine (KDM3A expression in human breast cancer cell lines and tumors is defective)
Names used: H3K9 mono- and di-demethylase; histone H3 lysine 9 mono- and di-demethylase; histone H3K9 demethylase; Kdm3a

Liu, L.; Kim, H.; Casta, A.; Kobayashi, Y.; Shapiro, L.; Christiano, A. Hairless is a histone H3K9 demethylase (2014), FASEB J., 28, 1534-1542 .
Organisms: Homo sapiens
Protein: HR (O43593)
Natural substrates and products: histone H3 N6,N6-dimethyl-L-lysine9 + 2-oxoglutarate + O2 -> histone H3 N6-methyl-L-lysine9 + succinate + formaldehyde + CO2; histone H3 N6-methyl-L-lysine9 + 2-oxoglutarate + O2 -> histone H3 L-lysine9 + succinate + formaldehyde + CO2; identification of multiple enzyme target genes, many of which play important roles in epidermal development, neural function, and transcriptional regulation, consistent with the predicted biological functions of enzyme hairless, HR, genomic target genes of HR, overview; [histone H3]-N6,N6-dimethyl-L-lysine9 + 2 2-oxoglutarate + 2 O2 -> [histone H3]-L-lysine9 + 2 succinate + 2 formaldehyde + 2 CO2 (overall reaction); [histone H3]-N6,N6-dimethyl-L-lysine9 + 2-oxoglutarate + O2 -> [histone H3]-N6-methyl-L-lysine9 + succinate + formaldehyde + CO2; [histone H3]-N6-methyl-L-lysine9 + 2-oxoglutarate + O2 -> [histone H3]-L-lysine9 + succinate + formaldehyde + CO2
Substrates and products: a [histone H3]-N6,N6-dimethyl-L-lysine9 + 2-oxoglutarate + O2 -> a [histone H3]-N6-methyl-L-lysine9 + succinate + formaldehyde + CO2; a [histone H3]-N6-methyl-L-lysine9 + 2-oxoglutarate + O2 -> a [histone H3]-L-lysine9 + succinate + formaldehyde + CO2; enzyme hairless can demethylate monomethylated or dimethylated histone H3 lysine 9 (H3K9me1 or me2)
Metals and ions: Fe2+ (required for catalysis)
Activators (+): ascorbate
Function: evolution (the hairless (HR) protein contains a Jumonji C (JmjC) domain that is conserved among a family of proteins with histone demethylase (HDM) activity); malfunction (two missense mutations in gene HR in patients with atrichia with papular lesions abolish the demethylase activity of the enzyme, demonstrating the role of enzyme HR demethylase activity in human disease. Various missense mutations, e.g. mutations D1012N or V1056M, in the HR JmjC domain are associated with atrichia with papular lesions (APL)); physiological function (identification of multiple enzyme target genes, many of which play important roles in epidermal development, neural function, and transcriptional regulation, consistent with the predicted biological functions of enzyme hairless, HR. Hairless, HR, is a H3K9 demethylase that regulates epidermal homeostasis via direct control of its target genes); physiological function (ectopic expression of wild-type, but not JmjC-mutant protein, leads to pronounced demethylation of H3K9 in cultured human HeLa cells and modulates expression of genes involved in hair biology, neural activity, and cell cycle and transcriptionalregulation); physiological function (the enzyme regulates epidermal homeostasis via direct control of its target genes)
Localisation: nucleus
Source tissue: brain; brain (high expression level); dermal papilla; hair follicle; HEK-293 cell; HeLa cell; immunohistochemic analysis of tissue localization, overview; skin; skin (high expression level)
Variants: D1012N (site-directed mutagenesis, reduced activity of the mutant compared to wild-type); D1012N (mutation identified in patients with atrichia with papular lesions, almost abolishes the demethylase activity); D1012N (the mutation abolishes the enzyme activity); ectopic expression of HR in HEK-293 cells leads to either upregulation or downregulation of the majority of the HR target genes, overview. HR overexpression can lead to H3K9 demethylation in the target gene promoters or transcription regulatory elements, TREs, enzyme overexpression leads to a partial demethylation of H3K9 within the TREs of Mxi1 and Caspase14; V1056M (site-directed mutagenesis, reduced activity of the mutant compared to wild-type); V1056M (mutation identified in patients with atrichia with papular lesions, almost abolishes the demethylase activity); V1056M (the mutation abolishes the enzyme activity)
Subunits: the major functional domains of enzyme HR include a single zinc finger domain, multiple LXXLL motifs that mediate protein-protein interactions, and a JmjC domain in its C-terminus
pH optimum: 7.5 (assay at)
Temperature optimum: 37 °C (assay at)
Cloning: gene HR, real-time RT-PCR enzyme expression analysis, ectopic expression of wild-type protein hairless, HR, but not JmjC-mutant HR, leads to pronounced demethylation of H3K9 in cultured human HeLa cells, reombinant expression of Flag-tagged HR in HEK-293 cells
Names used: hairless; hairless protein; HDM; histone demethylase; histone H3K9 demethylase

Jiang, Y.; Wang, S.; Zhao, Y.; Lin, C.; Zhong, F.; Jin, L.; He, F.; Wang, H. Histone H3K9 demethylase JMJD1A modulates hepatic stellate cells activation and liver fibrosis by epigenetically regulating peroxisome proliferator-activated receptor gamma (2015), FASEB J., 29, 1830-1841 .
Organisms: Homo sapiens, Rattus norvegicus, Rattus norvegicus Sprague-Dawley
Protein: KDM3A (Q9Y4C1) [Homo sapiens]; Kdm3a (Q63679) [Rattus norvegicus, Rattus norvegicus Sprague-Dawley]
Natural substrates and products: JMJD1A epigenetically modifies H3K9me2 in the PPARgamma gene locus [Homo sapiens, Rattus norvegicus, Rattus norvegicus Sprague-Dawley]; [histone H3]-N6,N6-dimethyl-L-lysine 9 + 2-oxoglutarate + O2 -> [histone H3]-N6-methyl-L-lysine 9 + succinate + formaldehyde + CO2 [Homo sapiens, Rattus norvegicus, Rattus norvegicus Sprague-Dawley]; [histone H3]-N6-methyl-L-lysine 9 + 2-oxoglutarate + O2 -> [histone H3]-L-lysine 9 + succinate + formaldehyde + CO2 [Homo sapiens, Rattus norvegicus, Rattus norvegicus Sprague-Dawley]
Function: malfunction (downregulation of the expression of JMJD1A using small interfering or short hairpin RNAs. JMJD1A knockdown in hepatic stellate cells correlates with reinforced dimethylated lysine in histone H3, H3K9me2, in the PPARgamma gene promoter. JMJD1A downregulation in both mRNA and protein leads to increased expression of fibrosis markers, which can be consistently rescued by JMJD1A overexpression) [Rattus norvegicus]; malfunction (JMJD1A knockdown in hepatic stellate cells correlates with reinforced H3K9me2 in the PPARgamma gene promoter, and its downregulation in both mRNA and protein leads to increased expression of fibrosis markers, which can be consistently rescued by JMJD1A overexpression. Jmjd1a knockdown in situ results in significantly increased expression of alpha-smooth muscle actin and Col1a, strengthened production of collagens, and remarkably enhanced necrosis 4 weeks after treatment. JMJD1A knockdown using si-JMJD1A-1 and si-JMJD1A-2 results in significantly decreased expression of PPARgamma but does not affect the expression of other PPAR signaling members, JMJD1A may modulate PPARgamma expression in liver HSCs in a cell type-specific manner) [Homo sapiens]; metabolism (JMJD1A as an epigenetic regulator that modulates hepatic stellate cell activation and liver fibrosis through targeting PPARgamma gene expression, molecular mechanism, overview) [Homo sapiens, Rattus norvegicus]; physiological function (histone H3K9 demethylase JMJD1A modulates hepatic stellate cells activation and liver fibrosis by epigenetically regulating peroxisome proliferator-activated receptor gamma (PPARgamma), molecular mechanism, overview) [Rattus norvegicus]; physiological function (histone H3K9 demethylase JMJD1A modulates hepatic stellate cells activation and liver fibrosis by epigenetically regulating peroxisome proliferator-activated receptor gamma, molecular mechanism, overview) [Homo sapiens]
Localisation: nucleus [Homo sapiens, Rattus norvegicus]
Source tissue: liver [Homo sapiens, Rattus norvegicus]; LX-2 cell [Homo sapiens]; stellate cell [Homo sapiens, Rattus norvegicus]
Variants: down-regulation of the expression of JMJD1A using small interfering or short hairpin RNAs [Homo sapiens, Rattus norvegicus]
Cloning: overexpression of wild-type and mutant enzymes [Homo sapiens, Rattus norvegicus]
Names used: H3K9 demethylase [Homo sapiens, Rattus norvegicus]; histone H3K9 demethylase [Homo sapiens, Rattus norvegicus]; JMJD1A [Homo sapiens, Rattus norvegicus]; Kdm3a [Homo sapiens, Rattus norvegicus]

Audonnet, L.; Shen, Y.; Zhou, D. JMJ24 antagonizes histone H3K9 demethylase IBM1/JMJ25 function and interacts with RNAi pathways for gene silencing (2017), Gene Expr. Patterns, 25-26, 1-7 .
Organisms: Arabidopsis thaliana, Arabidopsis thaliana Col-0
Protein: JMJ25 (Q9SSE9) [Arabidopsis thaliana, Arabidopsis thaliana Col-0]
Natural substrates and products: histone H3 N6,N6-dimethyl-L-lysine9 + 2-oxoglutarate + O2 -> histone H3 N6-methyl-L-lysine9 + succinate + formaldehyde + CO2 [Arabidopsis thaliana, Arabidopsis thaliana Col-0]; [histone H3]-N6,N6-dimethyl-L-lysine9 + 2 2-oxoglutarate + 2 O2 -> [histone H3]-L-lysine9 + 2 succinate + 2 formaldehyde + 2 CO2 (overall reaction) [Arabidopsis thaliana]; [histone H3]-N6,N6-dimethyl-L-lysine9 + 2-oxoglutarate + O2 -> [histone H3]-N6-methyl-L-lysine9 + succinate + formaldehyde + CO2 [Arabidopsis thaliana]; [histone H3]-N6-methyl-L-lysine9 + 2-oxoglutarate + O2 -> [histone H3]-L-lysine9 + succinate + formaldehyde + CO2 [Arabidopsis thaliana]
Function: malfunction (The jmj24-3 mutation can partially complement ibm1 for phenotypic and gene expression defects) [Arabidopsis thaliana]; malfunction (an enzyme mutation causes a very severe growth phenotype with a much reduced plant size) [Arabidopsis thaliana]; physiological function (dimethylation of histone H3 lysine 9 (H3K9me2) is a heterochromatic mark linked to DNA methylation and gene repression. Removal of H3K9me2 from gene bodies by the jmjC histone demethylase JMJ25 inhibits DNA methylation and derepresses gene expression. JmjC domain protein JMJ24 antagonizes histone H3K9 demethylase IBM1/JMJ25 function and interacts with RNAi pathways for gene silencing) [Arabidopsis thaliana]
Variants: homozygous mutant ibm1-4 (SALK_035608) is identified by PCR-based genotyping. The jmj24/ibm1 double mutant is generated by crossing jmj24-3 to ibm1-4. jmj24-2 is in the Wassilewskija background, whereas jmj24-3 and ibm1-4 are in the Columbia background [Arabidopsis thaliana]
Cloning: gene jmj25, promoter-GUS fusion analysis and histochemical assay of GUS activity of wild-type and mutants [Arabidopsis thaliana]
Names used: IBM1 [Arabidopsis thaliana]; JMJ25 [Arabidopsis thaliana]; jmjC histone demethylase [Arabidopsis thaliana]

Liu, Z.; Chen, X.; Zhou, S.; Liao, L.; Jiang, R.; Xu, J. The histone H3K9 demethylase Kdm3b is required for somatic growth and female reproductive function (2015), Int. J. Biol. Sci., 11, 494-507 .
Organisms: Mus musculus
Protein: Kdm3b (Q6ZPY7)
Function: physiological function (Kdm3b knockout mice display restricted postnatal growth and female infertility. Kdm3b ablation decreases IGFBP-3 expressed in the kidney by 53% and significantly reduces IGFBP-3 in the blood, which causes an accelerated degradation of IGF-1 and a 36% decrease in circulating IGF-1 concentration. Knockout of Kdm3b in female mice causes irregular estrous cycles, decreases 45% of the ovulation capability and 47% of the fertilization rate, and reduces 44% of the uterine decidual response, which are accompanied with a more than 50% decrease in the circulating levels of the 17beta-estradiol, associated with significantly increased levels of H3K9me1/2/3 in the ovary and uterus)
Localisation: nucleus
Source tissue: ovary; oviduct; uterus
Names used: Kdm3b

Liu, Y.W.; Xia, R.; Lu, K.; Xie, M.; Yang, F.; Sun, M.; De, W.; Wang, C.; Ji, G. LincRNAFEZF1-AS1 represses p21 expression to promote gastric cancer proliferation through LSD1-mediated H3K4me2 demethylation (2017), Mol. Cancer, 16, 39 .
Organisms: Homo sapiens
Protein: KDM1A (O60341)
Natural substrates and products: [histone H3]-N6,N6-dimethyl-L-lysine 4 + 2-oxoglutarate + O2 -> [histone H3]-N6-methyl-L-lysine 4 + succinate + formaldehyde + CO2; [histone H3]-N6-methyl-L-lysine 4 + 2-oxoglutarate + O2 -> [histone H3]-L-lysine 4 + succinate + formaldehyde + CO2
Substrates and products: the bifunctional enzyme catalyzes the demethylation of H3K9me2/me1 and H3K4me2/me1 (EC 1.14.99.66)
Metals and ions: Fe2+ (required for catalysis)
Function: metabolism (LincRNAFEZF1-AS1 represses p21 expression to promote gastric cancer proliferation through LSD1-mediated H3K4me2 demethylation. FEZF1-AS1 recruits and binds to LSD1 to epigenetically repress downstream gene p21, thereby promoting proliferation in advanced stages of gastric cancer. FEZF1-AS1 is a long non-coding RNA (lncRNA) producing a 2564 bp transcript, located in chromosome 7. FEZF1-AS1 upregulation is associated with tumor size, stage and poor survival of gastric cancer patients. FEZF1-AS1 promotes gastric cancer cells proliferation in vitro and vivo); physiological function (enzyme LSD1 participates in development and differentiation regulation of chromatin remodeling and histone demethylation, and specifically catalyses the demethylation of mono- and di-methylated histone H3 lysine 4 (H3K4) and H3 lysine 9 (H3K9) through a redox process. LSD1 directly binds to the promoter of P21 where it catalyzes H3K4me2 demethylation)
Localisation: nucleus
Source tissue: AGS cell; gastric cancer cell; MGC-803 cell; SGC-7901 cell
Names used: LSD1; see also EC 1.14.99.66

Vyas, R.N.; Meredith, D.; Lane, R.P. Lysine-specific demethylase-1 (LSD1) depletion disrupts monogenic and monoallelic odorant receptor (OR) expression in an olfactory neuronal cell line (2017), Mol. Cell. Neurosci., 82, 1-11 .
Organisms: Mus musculus
Protein: Kdm1a (Q6ZQ88)
Natural substrates and products: [histone H3]-N6,N6-dimethyl-L-lysine 9 + 2-oxoglutarate + O2 -> [histone H3]-N6-methyl-L-lysine 9 + succinate + formaldehyde + CO2; [histone H3]-N6-methyl-L-lysine 9 + 2-oxoglutarate + O2 -> [histone H3]-L-lysine 9 + succinate + formaldehyde + CO2
Substrates and products: the bifunctional enzyme catalyzes the demethylation of H3K4me2/me1 (EC 1.14.99.66) and H3K9me2/me1
Cofactors: FAD (dependent on)
Function: malfunction (depletion of LSD1 in an immortalized olfactory-placode-derived cell line (OP6) results in multigenic and multiallelic odorant receptor (OR) transcription per cell, while not seemingly disrupting the ability of these cells to activate new OR genes during clonal expansion. LSD1 depletion does not seem to alter OR representation in OP6 cell populations. Apparent systematic accumulation of H3K4me2 (and possibly H3K9me2) in LSD1-depleted cell populations); physiological function (function of the mammalian olfactory system depends on specialized olfactory sensory neurons (OSNs) that each express only one allele of one odorant receptor (OR) gene (monogenic). The lysine-specific demethylase-1 (LSD1) has a role in silencing additional OR alleles in the immortalized olfactory-placode-derived cell line (OP6) cellular context. LSD1 protein removes activating H3K4 or silencing H3K9 methylation marks in a variety of developmental contexts)
Localisation: nucleus
Source tissue: olfactory receptor neuron (olfactory-placode-derived cell line, OP-6)
Variants: RNAi knockdown of LSD1 expression leads to undetectable levels in about 90% of olfactory-placode-derived cell line (OP-6) cells in culture, modeling. Apparent systematic accumulation of H3K4me2 (and possibly H3K9me2) in LSD1-depleted cell populations, overview
Names used: KDM1A; LSD1; lysine-specific demethylase-1

Tee, A.E.; Ling, D.; Nelson, C.; Atmadibrata, B.; Dinger, M.E.; Xu, N.; Mizukami, T.; Liu, P.Y.; Liu, B.; Cheung, B.; Pasquier, E.; Haber, M.; Norris, M.D.; Suzuki, T.; Marshall, G.M.; Liu, T. The histone demethylase JMJD1A induces cell migration and invasion by up-regulating the expression of the long noncoding RNA MALAT1 (2014), Oncotarget, 5, 1793-1804 .
Organisms: Homo sapiens
Protein: D6W5M4
Natural substrates and products: histone H3 N6,N6,N6-trimethyl-L-lysine9 + 2-oxoglutarate + O2 -> histone H3 N6,N6-dimethyl-L-lysine9 + succinate + formaldehyde + CO2 (JMJD1A binds to the MALAT1 gene promoter and demethylates histone H3K9 at the MALAT1 gene promoter)
Substrates and products: histone H3 N6,N6,N6-trimethyl-L-lysine9 + 2-oxoglutarate + O2 -> histone H3 N6,N6-dimethyl-L-lysine9 + succinate + formaldehyde + CO2
Inhibitors (-): DMOG (a small molecule JMJD1A inhibitor. N-oxalglycine dimethyl ester prodrug, DMOG, exerts histone lysine methylating activity in cells); N-oxalylglycine (NOG, selectively inhibits JMJD1A)
IC50: 0.067 mM for N-oxalylglycine (pH and temperature not specified in the publication)
Function: metabolism (identification of a pathway through which N-Myc causes neuroblastoma cell migration and invasion, N-Myc modulates target gene expression partly through up-regulating JMJD1A gene expression); physiological function (histone demethylase JMJD1A activates gene transcription by demethylating the lysine 9 residue of histone H3 (H3K9) at target gene promoters. Enzyme JMJD1A induces cell migration and invasion by up-regulating the expression of the long noncoding RNA MALAT1. JMJD1A and MALAT1 induce, while the small molecule JMJD1A inhibitor DMOG suppresses, neuroblastoma cell migration and invasion. The long noncoding RNA MALAT1 induces lung cancer cell migration and plays a pivotal role in lung cancer metastasis. JMJD1A induces neuroblastoma cell migration and invasion. Enzyme JMJD1A directly binds to promoter regions of beta-adrenergic agonist target genes such as Ucp1, demethylates histone H3K9 at the promoters, and activates gene transcription. Genome-wide analysis reveals that JMJD1A siRNA-1 reduces the expression of 0.15% (63 probes/41717 probes) of genes, but upregulated the expression of 0.67% (280 probes/41717 probes) of genes. 1.59% (1 probe/63 probes) of genes downregulated by JMJD1A siRNA-1 are up-regulated by N-Myc siRNA-1, 7.94% (5 probes/63 probes) of genes downregulated by JMJD1A siRNA-1 are also downregulated by N-Myc siRNA-1)
Expression: down-regulated (JMJD1A gene expression is downregulated by the microRNA mir-155); up-regulated (JMJD1A gene expression is upregulated by beta-adrenergic agonists, and by hypoxia-inducible factor 1alpha (HIF1alpha), hypoxia, starvation and iron scavengers in tumor tissues)
Localisation: nucleus
Source tissue: BE(2)-C cell; CHP134 cell; lung cancer cell; neuroblastoma cell
Application: drug development (the enzyme is a target for development of more potent JMJD1A/MALAT1 inhibitors for the prevention of tumor metastasis)
Names used: histone demethylase; JMJD1A

Qin, L.; Xu, Y.; Yu, X.; Toneff, M.; Li, D.; Liao, L.; Martinez, J.; Li, Y.; Xu, J. The histone demethylase Kdm3a is required for normal epithelial proliferation ductal elongation and tumor growth in the mouse mammary gland (2017), Oncotarget, 8, 84761-84775 .
Organisms: Mus musculus
Protein: Kdm3a (Q6PCM1)
Natural substrates and products: histone H3 N6,N6-dimethyl-L-lysine9 + 2-oxoglutarate + O2 -> histone H3 N6-methyl-L-lysine9 + succinate + formaldehyde + CO2; histone H3 N6-methyl-L-lysine9 + 2-oxoglutarate + O2 -> histone H3 L-lysine9 + succinate + formaldehyde + CO2; Kdm3a can specifically remove mono- or di-methyl residues from H3K9me1 or H3K9me2 to regulate gene transcription
Substrates and products: no activity with histone H3 N6,N6,N6-trimethyl-L-lysine9
Metals and ions: Fe2+ (required for catalysis)
Activators (+): ascorbate
Function: evolution (KDM3A is a histone demethylase in the JmjC domain-containing protein family); malfunction (knockout of Kdm3a increases H3K9me1 and H3K9me2 in the mammary epithelial cells. Knockout of Kdm3a results in retarded mammary gland ductal growth. Comparison of mammary gland ductal morphogenesis in wild-type and Kdm3a knockout virgin mice, overview. Kdm3a knockout shows no obvious effect on mammary gland tumor initiation but significantly reduces tumor growth); physiological function (histone modification alters chromatin architecture to regulate gene transcription. It removes di- and mono-methyl residues from di- or mono-methylated lysine 9 of histone H3 (H3K9me2/me1). Histone demethylase Kdm3a is required for normal epithelial proliferation ductal elongation and tumor growth in the mouse mammary gland. Kdm3a is not required for estrogen-induced ductal growth in the mammary gland. Kdm3a is required for normal proliferation and cyclin D1 expression in the mammary gland epithelial cells during the pubertal fast growing phase of mammary gland development. Kdm3a plays a direct role in upregulating cyclin D1 expression)
Localisation: nucleus
Source tissue: epithelial cell; mammary gland (the enzyme is mainly distributed in luminal epithelial cells of wild-type mammary glands); Kdm3a protein is differentially expressed in the luminal epithelial cells of mouse mammary glands at different ages
Variants: generation of Kdm3a knockout mice
Names used: histone demethylase; Kdm3a